MNXR166835: N-acetylphosphatidylethanolamine-hydrolyzing phospholipase D

Reaction: an N-acylethanolamine (MNXM1108253) + a 1,2-diacyl-sn-glycero-3-phosphate (MNXM1364417) = an N-acyl-1,2-diacyl-sn-glycero-3-phosphoethanolamine (MNXM739009) + H2O (WATER)
Not balanced or not checked.
Compounds:
- an N-acylethanolamine (MNXM1108253; chebi:52640), C3H6NO2*, charge 0, SMILES [*]C(=O)NCCO
- a 1,2-diacyl-sn-glycero-3-phosphate (MNXM1364417; chebi:58608), C5H5O8P*2, charge -2, SMILES [*]C(=O)OC[C@H](COP(=O)([O-])[O-])OC([*])=O
- an N-acyl-1,2-diacyl-sn-glycero-3-phosphoethanolamine (MNXM739009; chebi:62537), C8H10NO9P*3, charge -1, SMILES [*]C(=O)NCCOP(=O)([O-])OC[C@@H](COC([*])=O)OC([*])=O
- H2O (WATER; mnx:WATER), H2O, charge 0, SMILES [H]O[H]
EC numbers: 3.1.4.54 (N-acetylphosphatidylethanolamine-hydrolyzing phospholipase D)

The same reaction in each source database:
- Rhea 33159: an N-acyl-1,2-diacyl-sn-glycero-3-phosphoethanolamine + H2O = an N-acylethanolamine + a 1,2-diacyl-sn-glycero-3-phosphate + H(+)
